A lipid-related gene of Homo sapiens (LIPID MAPS Proteome Database).

EC Number: 2.7.1.149
Summary: Phosphatidylinositol-5,4-bisphosphate, the precursor to second messengers of the phosphoinositide signal transduction pathways, is thought to be involved in the regulation of secretion, cell proliferation, differentiation, and motility. The protein encoded by this gene is one of a family of enzymes capable of catalyzing the phosphorylation of phosphatidylinositol-5-phosphate on the fourth hydroxyl of the myo-inositol ring to form phosphatidylinositol-5,4-bisphosphate. The amino acid sequence of this enzyme does not show homology to other kinases, but the recombinant protein does exhibit kinase activity. This gene is a member of the phosphatidylinositol-5-phosphate 4-kinase family. [provided by RefSeq, Jul 2008]
Biophysicochemical Properties: Kinetic parameters: KM=50 uM for phosphatidylinositol-5- phosphate ; Vmax=466 pmol/min/ug enzyme ;
Catalytic Activity: ATP + 1-phosphatidyl-1D-myo-inositol 5- phosphate = ADP + 1-phosphatidyl-1D-myo-inositol 4,5-bisphosphate.
Function: Catalyzes the phosphorylation of phosphatidylinositol 5- phosphate (PtdIns5P) on the fourth hydroxyl of the myo-inositol ring, to form phosphatidylinositol 4,5-bisphosphate (PtdIns(4,5)P2). May exert its function by regulating the levels of PtdIns5P, which functions in the cytosol by increasing AKT activity and in the nucleus signals through ING2. May regulate the pool of cytosolic PtdIns5P in response to the activation of tyrosine phosphorylation. May negatively regulate insulin- stimulated glucose uptake by lowering the levels of PtdIns5P. May be involved in thrombopoiesis, and the terminal maturation of megakaryocytes and regulation of their size.
Similarity: Contains 1 PIPK domain. {ECO
Subcellular Location: Cell membrane . Nucleus . Cytoplasm . Note=May translocate from the cytosol to the cell membrane upon activation of tyrosine phosphorylation. May translocate from the inner to the outer segments of the rod photoreceptor cells in response to light (By similarity). Localization to the nucleus is modulated by the interaction with PIP4K2B.
Subunit: Homodimer (By similarity). Interacts with PIP4K2B. Interaction with PIP4K2B may regulate localization to the nucleus.
Tissue Specificity: Expressed ubiquitously, with high levels in the brain. Present in most tissues, except notably skeletal muscle and small intestine. {ECO
BioCyc pathways: D-myo-inositol (1,4,5)-trisphosphate biosynthesis; D-myo-inositol-5-phosphate metabolism
Reactome pathways: Synthesis of PIPs at the plasma membrane
GO function: 1-phosphatidylinositol-4-phosphate 5-kinase activity (NAS); 1-phosphatidylinositol-5-phosphate 4-kinase activity (IEA); ATP binding (IEA)
GO process: megakaryocyte development (IEA); phosphatidylinositol biosynthetic process (TAS); phosphatidylinositol phosphorylation (NAS); phospholipid metabolic process (TAS); small molecule metabolic process (TAS)
GO component: cytosol (TAS); nucleus (IEA); plasma membrane (IEA)
Domains: Phosphatidylinositol-4-phosphate 5-kinase; Phosphatidylinositol-4-phosphate 5-kinase, C-terminal; Phosphatidylinositol-4-phosphate 5-kinase, N-terminal domain; Phosphatidylinositol-4-phosphate 5-kinase, core; Phosphatidylinositol-4-phosphate 5-kinase, core, subgroup

This is PIP4K2A, phosphatidylinositol-5-phosphate 4-kinase, type II, alpha (Homo sapiens).